Vehicle Emissions (part 2 of 8)
Mus musculus, Comparative Toxicogenomics Database, MeSH D001335

- Armc5, Armc6, Armc8, Armcx3, Arnt2, Arpp21, Arrb2, Arrdc5, Arsg, Arsi, Art2a, Art3, Arx, Asah1, Asb12, Asb15, Asxl1, Atad2, Atad3a, Atf2, Atf7ip2, Atg5, Atic, Atl2, Atl3, Atn1, Atp11c, Atp12a, Atp13a2, Atp13a5, Atp23, Atp2c1, Atp4a, Atp5f1b, Atp5f1c, Atp5f1e, Atp5if1, Atp5mc2, Atp5me, Atp5mg, Atp6v0a2, Atp6v0e, Atp6v1a, Atp6v1c1, Atp6v1c2, Atp6v1f, Atp6v1g1, Atrip, Atrnl1, Atxn2l, Atxn7l2, Avpr1b, Axin2, Axl, B3galt6, B3gat2, B4galt6, B4gat1, Baat, Bag2, Bag6, Bahcc1, Bahd1, Baiap2, Banf1, Bank1, Barhl2, Baz2a, Baz2b, Bbox1, Bbs1, Bbs2, Bcap31, Bcar3, Bcas2, Bcas3, Bcat2, Bccip, Bckdk, Bcl10, Bcl2l10, Bcl7b, Bcl9l, Bclaf1, Bcs1l, Bet1, Bet1l, Bex2, Bex4, Bfar, Bglap, Bhmt, Birc2, Birc5, Bmp2, Bmp2k, Bmper, Bmyc, Bnip1, Bnip3l, Bod1, Bop1, Bpifa2, Bpifb9b, Braf, Brd8, Brk1, Brs3, Bsg, Btbd3, Btg2, Btn2a2, Btnl9, Bzw2, C1qc, C1qtnf2, C1ra, C2cd4c, C8a, Cab39, Cabp5, Cacna1d, Cacna1s, Cacna2d3, Cacnb2, Cacybp, Cadm2, Cadm3, Cadps, Calcr, Camk2d, Capg, Capn3, Capn6, Capn9, Caprin2, Capza1, Ca7, Casd1, Casp12, Casp14, Casp7, Casq1, Casr, Cavin1, Cavin2, Cbll1, Cbln1, Cbr2, Cbx1 (PMID 25560391)
- Cbx4, Cc2d2a, Ccdc127, Ccdc14, Ccdc169, Ccdc177, Ccdc186, Ccdc39, Ccdc68, Cckar, Ccl20, Ccl8, Ccl9, Ccm2l, Ccn1, Ccna1, Ccna2, Ccnb2, Ccng2, Ccnj, Ccnk, Ccsap, Ccz1, Cd109, Cd160, Cd200r1, Cd276, Cd300lg, Cd320, Cd33, Cd34, Cd3e, Cd3g, Cd4, Cd40, Cd40lg, Cd47, Cd69, Cd80, Cd86, Cd8a, Cdadc1, Cdc25b, Cdc40, Cdc42ep4, Cdca7l, Cdh13, Cdh16, Cdh20, Cdh26, Cdipt, Cdk12, Cdk7, Cdkn2a, Cdkn2aip, Ceacam18, Cebpg, Cela1, Celf6, Cenpb, Cep104, Cep135, Cep162, Cep57l1, Cep70, Cerkl, Cert1, Ces1g, Ces2e, Cetn2, Cfap52, Cfap53, Cfap61, Cfap97, Cfc1, Cga, Cgnl1, Ch25h, Chaf1b, Chd3, Chd7, Chdh, Chek1, Chfr, Chil3, Chid1, Chmp1a, Chmp4c, Chn1, Chn2, Chrd, Chrm5, Chrna7, Chrnd, Chtop, Cimap1a, Cimip2a, Cimip4, Cipc, Cit, Ckap2l, Ckap4, Clca2, Clcf1, Clcn2, Clcn3, Clcn5, Cldn14, Cldn3, Clec1b, Clec2d, Clec2h, Clec4n, Clpx, Clstn1, Clstn2, Cluh, Clxn, Cmss1, Cmtr1, Cndp2, Cnnm2, Cnnm3, Cnot9, Cnrip1, Cntf, Cntn4, Coa4, Cog6, Col24a1, Col27a1, Col3a1, Col4a5, Col6a3, Col9a3, Colec10, Colgalt2, Commd9, Cops2, Cops4, Cops7a, Cops8, Coq2, Coq7, Coq8a, Cox11, Cox16, Cox6b1, Cox7a2l, Cox7b (PMID 25560391)
- Cox7c, Cpa6, Cpeb2, Cpne3, Cpne6, Cpped1, Cpsf1, Cr1l, Cramp1, Creb3l3, Creb5, Cript, Crot, Crppa, Crtc3, Cry1, Cryab, Cryba1, Crybb2, Crybb3, Cryga, Cryge, Crygf, Csf2rb, Csk, Csl, Csrp1, Cst5, Cstf2t, Cstf3, Ctbs, Ctcf, Ctnnal1, Ctps1, Ctsa, Ctsc, Ctsj, Ctsll3, Ctu1, Ctu2, Cul5, Cwf19l1, Cxadr, Ackr3, Cyb5r3, Cybrd1, Cyfip1, Cyp19a1, Cyp1b1, Cyp26a1, Cyp27b1, Cyp2c29, Cyp2c55, Cyp2c68, Cyp2j6, Cyp2u1, Cyp4f39, Cyp4x1, Cypt2, Cypt3, Cyria, Cysltr1, D1Pas1, D5Ertd579e, Dab2, Dact2, Dag1, Dagla, Dap, Dars2, Dbh, Dbp, Dcaf10, Dcaf12, Dcaf13, Dcakd, Dcpp2, Dct, Dctd, Dctpp1, Dcun1d1, Dcun1d4, Ddr2, Ddrgk1, Ddx17, Ddx31, Ddx3x, Ddx41, Dedd2, Defa-rs10, Defb29, Defb36, Defb4, Degs2, Dennd1b, Dennd1c, Dennd2a, Dennd5b, Dennd6a, Denr, Deptor, Dexi, Dgkg, Dhcr24, Dhrs7, Dhrs9, Dhx29, Dhx33, Dido1, Dis3, Dkk4, Dlc1, Dlg1, Dlgap2, Dll3, Dlx3, Dmac2, Dmbt1, Dmbx1, Dmkn, Dmrta2, Dmrtc1c1, Dmrtc2, Dmxl1, Dnah5, Dnajb1, Dnajb3, Dnajb8, Dnajb9, Dnajc28, Dnajc5g, Dnajc6, Dnase2a, Dnm1l, Dnm3, Dnmt3a, Dnttip1, Doc2a, Dock5, Dock8, Dock9, Dpep3, Dpf2, Dpp4, Drp2, Dsc3, Dse, Dtd2, Dtx3l, Dtx4 (PMID 25560391)
- Dus4l, Dusp14, Dusp21, Dusp4, Dvl2, Dvl3, Dync2i2, Dynlt3, Dyrk1a, Dzip1, Ear6, Ebp, Echdc3, Eci2, Eda, Edar, Edc3, Edil3, Eef1a2, Eef1g, Eef2kmt, Efhb, Efna1, Efna5, Efnb2, Egf, Egflam, Egln1, Ehf, Ehhadh, Ei24, Eif1ad, Eif2ak4, Eif2b4, Eif2b5, Eif3h, Eif3k, Eif4a2, Eif4e2, Eif4ebp3, Eif4g3, Elac1, Elavl4, Ell2, Elovl2, Elp5, Emc2, Emc4, Eml5, Emp1, Emp3, Enho, Eno1, Enoph1, Entpd3, Ep400, Epb41, Epb41l4b, Epb41l5, Epcam, Epha3, Ephx2, Eps15, Eps15l1, Eps8, Eras, Erbb3, Ercc1, Eri1, Erp44, Errfi1, Esm1, Esr1, Esrp2, Esrra, Esrrg, Etnk2, Etv1, Eva1a, Evi2b, Evl, Exo1, Exoc3l4, Exog, Exosc2, Exosc6, Exosc9, Exph5, Extl1, Extl2, Ezh2, F11r, F13a1, F8, Faah, Fads6, Fah, Fam110b, Fam111a, Sir2l1, Fam131a, Fam162a, Fam167a, Fam184b, Fam187b, Fam20b, Fam216a, Fam216b, Fam219a, Fam222b, Fam78a, Fam78b, Sack1a, Sack1d, Sack1e, Fam89a, Fasn, Fastkd3, Fau, Fbh1, Fbll1, Fbxl13, Fbxl20, Fbxl6, Fbxo22, Fbxo4, Fbxo42, Fbxw17, Fbxw19, Fbxw2, Fbxw21, Fcamr, Fcgr2b, Fcho2, Fem1b, Fetub, Fgd5, Fgf10, Fgf2, Fgf20, Fgf6, Fgf7, Fgf8, Fgfbp3, Fgfr1, Fgfrl1, Fgl1, Fgl2, Fhip1a, Fhl3 (PMID 25560391)
- Fig4, Fignl1, Fkbp1a, Fkbp3, Fkrp, Flad1, Flt4, Flvcr1, Flywch1, Flywch2, Fn3k, Foxa2, Foxc1, Foxc2, Foxf1, Foxg1, Foxo3, Foxo4, Foxred1, Fpr2, Frat1, Frem2, Fscn2, Ftmt, Ftsj3, Fus, Fut9, Fxyd5, Fyttd1, Fzd10, Fzd3, G0s2, G2e3, Gabra1, Gabra6, Gabrd, Gabre, Gabrg3, Gak, Galc, Galnt10, Galnt16, Galnt18, Galnt3, Galntl6, Galr3, Gars1, Gart, Gas2, Gask1a, Gask1b, Gata1, Gata3, Gata5, Gatad1, Gbp3, Gbx2, Gcat, Gcdh, Gck, Gclc, Gcm2, Gcn1, Gcnt1, Gdap2, Gdf11, Gdf9, Gdi2, Gdpd2, Get4, Gfpt2, Gfra1, Gfra2, Gga3, Ghrl, Gid4, Gigyf1, Gimap4, Gimap6, Gimap8, Gin1, Gja10, Gjb6, Gjc2, Gjd2, Gk, Gla, Glis2, Glmn, Glod4, Glp2r, Gls2, Glt1d1, Glycam1, Glyctk, Gmeb1, Gmfb, Gmnc, Gna14, Gnas, Gnaz, Gnb1, Gnb2, Gnb5, Gng2, Gng3, Gnpda1, Golga3, Golga7b, Golph3, Gopc, Gorasp2, Got2, Gpaa1, Gpat4, Gpatch2, Gpc5, Gpd2, Gphn, Gpihbp1, Gpn3, Gpr132, Gpr156, Gpr165, Gpr171, Gpr35, Gpr85, Gprasp1, Gprasp2, Gpsm1, Gpx1, Gpx3, Gpx5, Gpx6, Grap, Grcc10, Gria3, Grik4, Grin1, Grin2d, Grk5, Grk6, Grm8, Grp, Gspt2, Gsr, Gstm3, Gstm6, Gtf2h1, Gtf3c3 (PMID 25560391)
- Gtf3c4, Gtf3c5, Gtf3c6, Gtsf1l, Gucy1a1, Gucy2g, Gyg1, Gzmn, H19, H1f2, H1f5, H1f6, H1f9, H2-Aa, H2-Ab1, H2ac25, H2az2, H2bc1, H2bc18, H2bc21, H2bc22, H2bc4, H2bc6, H2-DMb2, H2-Eb1, H2-M10.5, H2-M11, H2-M3, H2-Q2, H2-T10, Habp4, Hace1, Hal, Hapln1, Hapln3, Hars1, Has3, Haspin, Haus2, Hbegf, Hbq1b, Hccs, Hcn2, Hdac9, Hdgf, Hdgfl2, Hdlbp, Heatr6, Helb, Herc3, Herc4, Hes6, Hexim2, Hfe, Hhip, Hhipl1, Hibadh, Hibch, Hip1, Hipk3, Hk3, Hmces, Hmgcs2, Hnmt, Hnrnpa3, Hoga1, Hormad1, Hoxa13, Hoxa4, Hoxb4, Hoxc11, Hpn, Hrh3, Hrh4, Hrk, Hs2st1, Hs3st3a1, Hs3st3b1, Hsd17b13, Hsd17b4, Hspa14, Hspa2, Hspa9, Hspb1, Hspb3, Hspd1, Hsph1, Htr1b, Htr2a, Htr2c, Htr5b, Htr7, Hyls1, Hyou1, Iars1, Icos, Id3, Idh3b, Idi1, Idua, Ier5, Iffo1, Iffo2, Ifi35, Ifnl3, Ifrd1, Ift27, Igbp1, Ighm, Igk-V1, Igsf1, Igsf21, Igsf9, Ihh, Il10, Il15ra, Il17a, Il17d, Il1r2, Il1rl1, Il2, Il5, Immp2l, Imp3, Impdh1, Impg1, Ina, Ing3, Inka1, Inpp5a, Inpp5j, Insr, Ints1, Ints2, Ints4, Ints7, Ip6k1, Ip6k2, Ipo5, Iqub, Irak2, Irs1, Irx6, Iscu, Isl1, Ist1, Itch, Itfg1, Itgav, Itgb4 (PMID 25560391)
- Itgb8, Itm2c, Itpk1, Itpr1, Ivns1abp, Iyd, Jade1, Jak3, Jakmip1, Jam2, Jam3, Jdp2, Jmjd4, Jpt1, Jrk, Kank4, Kat7, Katnbl1, Kbtbd4, Kcmf1, Kcnb1, Kcnd2, Kcne1, Kcnh1, Kcnh5, Kcnip2, Kcnq3, Kcnv2, Kctd1, Kctd15, Kctd19, Kctd2, Kctd21, Kctd9, Kdelr2, Kdm5a, Kdm6a, Kel, Kera, Khdc1a, Khnyn, Kif18a, Kif20b, Mpp1, Kif21a, Kif23, Kif27, Kif3b, Kif5b, Kif5c, Kifc3, Kirrel1, Klf14, Klf17, Klf5, Klf9, Klhl21, Klhl23, Klhl26, Klhl4, Klk1b11, Klk1b27, Klk1b3, Klk1b4, Klk1b9, Klk7, Klra16, Klra18, Klra3, Klrb1c, Klrc1, Klrc2, Klrg1, Mafa, Kmt5a, Kmt5b, Kng2, Knop1, Kpna2, Kpna6, Kptn, Kras, Krcc1, Krit1, Krt222, Krt4, Krt40, Krt75, Krt77, Krtap10-4, Krtap13-1, Krtap5-4, Krtap6-5, Kti12, Ktn1, Lamb1, Lamp5, Laptm5, Larp6, Lars1, Lats2, Lce3b, Ldhd, Lefty2, Lemd2, Leprotl1, Letmd1, Lgals7, Lgi4, Lhfpl2, Lhfpl5, Lhx8, Lig4, Lin7c, Lipg, Lipt2, Llgl2, Lman1, Lman2l, Lmbrd2, Lmntd2, Lmo2, Lpar1, Lpcat4, Mboat2, Lpin1, Lpl, Lrch4, Lrig2, Lrig3, Lrp2bp, Lrp5, Lrrc18, Lrrc2, Lrrc20, Lrrc34, Lrrc36, Lrrc3b, Lrrc55, Lrrc57, Lrrcc1, Lrrn2, Lrrtm3, Lrrtm4, Lsm11, Lsm7, Ltbp4, Ltc4s, Ltv1, Luc7l2, Ly6a, Ly6f, Lyar (PMID 25560391)
- Lypd8, Lypla1, Lysmd2, Lyz2, Macir, Maco1, Macroh2a2, Magea3, Magea5, Magea6, Maged2, Mal, Man1a2, Man1b1, Man2b2, Manf, Maoa, Map1lc3b, Map2k1, Map3k1, Map3k7, Map4k4, Map4k5, Mapk3, Mapk4, Mapk8, Mapk8ip3, Marchf3, Masp2, Mastl, Matn1, Mau2, Mbd3l2, Mbnl2, Mbtps1, Mccc2, Mcf2l, Mcoln1, Mcpt1, Mcpt2, Mdh2, Saxo6, Me1, Tcf12, Mea1, Mecom, Mecr, Med12, Med18, Mef2a, Megf10, Mei4, Meis2, Meox1, Met, Metap1, Mettl15, Mettl17, Mettl27, Mettl8, Mex3c, Mfrp, Slc60a1, Mgat4b, Mgat4c, Mgl2, Mical1, Mier1, Mindy3, Mindy4, Mios, Mknk1, Mlc1, Mlf2, Mlh1, Mlip, Mllt1, Mmaa, Mmab, Mme, Mmp16, Mmp1a, Mms22l, Mnd1, Mns1, Mon1b, Morc1, Mov10, Moxd1, Mpg, Mphosph10, Mpig6b, Mpst, Mpzl1, Mpzl2, Mrc1, Mreg, Mroh8, Mrpl14, Mrpl18, Mrpl24, Mrpl42, Mrps10, Mrps17, Mrps21, Mrps5, Mrs2, Ms4a4c, Ms4a4d, Msantd4, Msh3, Msi1, Msrb2, Mt3, Mterf1a, Mterf1b, Mtf1, Mtfr1, Mtfr2, Mthfd1l, Mthfsd, Mtif3, Mtm1, Mtmr3, Mtnr1a, Mtpn, Mtrr, Mttp, Mup3, Musk, Mutyh, Mvb12a, Mvb12b, Mybbp1a, Mybpc1, Mybpc3, Myf5, Myh9, Mymk, Myo16, Myo1e, Nmi, Myo5b, Myoz3, Mypop, Mzt1, Naa10, Naa11, Nadk2, Nagk, Nagpa, Nanos1 (PMID 25560391)
- Nans, Nap1l1, Nap1l3, Napepld, Ncapd3, Ncaph2, Nceh1, Nucleolin, Ncln, Ndnf, Ndp, Ndrg2, Ndrg3, Ndufa10, Ndufa12, Ndufa13, Ndufa2, Ndufa5, Ndufaf2, Ndufaf4, Ndufb2, Ndufb4, Ndufs3, Ndufv3, Nebl, Nek11, Net1, Neto1, Neurog1, Nfatc2, Nfe2l2, Nfil3, Nfkb1, Nherf2, Ninl, Nipal1, Nipsnap2, Nkain2, Nkain3, Nkx2-6, Nkx3-2, Nlgn2, Nlk, Nlrp1b, Nlrp4b, Nlrp9b, Nmrk2, Nmur2, Noct, Nol3, Nopchap1, Nos2, Nosip, Notch2, Npas2, Nphp1, Npr3, Nptn, Npy2r, Nr1d1, Nr1i3, Nr2e1, Nras, Nrbp1, Nrep, Nrg4, Nrl, Nrsn1, Nsa2, Nsg1, Nt5dc3, Nt5e, Ntf3, Ntn4, Nudt15, Nufip2, Nup35, Nupr1, Nutm1, Nvl, Nxnl1, Nxpe5, Nxph3, Oas1d, Oas2, Oasl1, Oaz3, Obi1, Obsl1, Oc90, Ocel1, Odad1, Odf2l, Ofd1, Ogdh, Ogfrl1, Ogn, Ooep, Opa1, Opn4, Optc, Optn, Or10a2, Or10a3b, Or10a48, Or10a49, Or10ab5, Or10ak14, Or10al3, Or10d4b, Or10g3, Or10j3, Or10s1, Or11g1, Or11h4b, Or11h7, Or11n2, Or12d15, Or12d17, Or12e13, Or12e9, Or12j2, Or12k7, Or12k8, Or13a27, Or13a28, Or13d1, Or13l2, Or14j10, Or14j6, Or1a1b, Or1ab2, Or1ad8, Or1e1c, Or1e23, Or1e26, Or1j17, Or1j19, Or1l8, Or1o2, Or1q1, Or1s2, Or2a20, Or2a51, Or2a56, Or2a57, Or2ag17, Or2ag19, Or2ag1b, Or2ak6 (PMID 25560391)
- Or2ak7, Or2b2, Or2b2b, Or2d3b, Or2d4, Or2f1, Or2f1b, Or2g25, Or2h15, Or2j6, Or2l13, Or2l5, Or2o1, Or2r11, Or2r3, Or2t26, Or2w25, Or2y10, Or2y14, Or2y1b, Or2z2, Or4a27, Or4a71, Or4b13, Or4b1c, Or4c101, Or4c11, Or4c110, Or4c113, Or4c12, Or4c120, Or4c124, Or4c125, Or4c126, Or4c12b, Or4d1, Or4d6, Or4f14d, Or4k40, Or4k49, Or4k52, Or4l15, Or4m1, Or4n4, Or4p19, Or4s2b, Or4x15, Or51ab3, Or51g2, Or51i2, Or51k1, Or51k2, Or51m1, Or52a33, Or52ab7, Or52ac1, Or52e2, Or52e4, Or52h1, Or52h7, Or52n20, Or55b10, Or56a4, Or56b2, Or56b2j, Or56b35, Or5a1, Or5ac20, Or5an9, Or5ap2, Or5aq6, Or5b104, Or5b116, Or5b117, Or5b124, Or5b95, Or5b96, Or5g27, Or5h19, Or5h22, Or5h25, Or5j3, Or5m10b, Or5m3, Or5o1, Or5p50, Or5p51, Or5p54, Or5p63, Or5p68, Or5p72, Or5p73, Or5t7, Or5w1, Or5w10, Or6b13, Or6b3, Or6c203, Or6c206, Or6c212, Or6c213, Or6c216, Or6c217, Or6c38, Or6c3b, Or6c69b, Or6c75, Or6c8, Or6d14, Or6k4, Or6s1, Or7a42, Or7e169, Or7e170, Or7g16, Or7g27, Or7g29, Or8b12, Or8b12b, Or8b1b, Or8b39, Or8b4, Or8b53, Or8b54, Or8d1b, Or8g17, Or8g32, Or8g36, Or8g51, Or8h7, Or8j3b, Or8k17, Or8k22, Or8k27, Or8k30, Or8k38, Or9e1, Or9g3, Or9i1, Or9k2b, Or9k7, Or9m2, Or9q2, Or9s15, Orc1, Orm1, Osr1, Osr2, Ostm1, Otc (PMID 25560391)
- Otop3, Otud5, Otulinl, Otx2, Ovca2, Ovgp1, Oxgr1, P2rx3, P2rx5, P2ry13, P2ry2, Pabir3, Pacrg, Paip2b, Pak2, Pak3, Pak5, Papln, Papolb, Parp14, Parp3, Parp6, Pars2, Pax1, Pbk, Pbp2, Pbsn, Pcdh10, Pcdh15, Pcdh17, Pcdha2, Pcgf1, Pcgf6, Pck2, Pcnx1, Pcp4, Pcsk2, Pcsk9, Pcyox1l, Pdcd5, Pdcd6, Pdcl2, Pde12, Pde5a, Pde6a, Pde6b, Pde8a, Pde8b, Pdgfra, Pdia3, Pdp2, Pdss1, Pdss2, Pdzk1, Pdzph1, Pex19, Pex5, Pex7, Pfkp, Pgam5, Pgap6, Pglyrp3, Pgm2, Phf14, Phf8, Phka1, Phldb1, Phlpp1, Phox2b, Phyh, Phyhd1, Phyhipl, Pi15, Pid1, Pigm, Pign, Pigp, Pigr, Pik3ap1, Pik3r1, Pik3r2, Pilrb2, Pim2, Pimreg, Pin1, Pinx1, Pip4k2c, Pip4p1, Pitpna, Pitpnm1, Pitpnm3, Pitx2, Piwil2, Pja1, Pkd2l1, Pkdrej, Pkia, Pkm, Pkmyt1, Pkn3, Pla2g12b, Pla2g2c, Pla2r1, Plac8, Plac8l1, Plagl1, Plb1, Plce1, Plcxd3, Pld1, Plekhg6, Plg, Plgrkt, Plod2, Plpp6, Pls3, Pltp, Plxnb1, Plxnc1, Pnliprp1, Pnma1, Pnma3, Pno1, Pnpla3, Pnpla5, Pnpla8, Pnrc1, Pnrc2, Pof1b, Pofut1, Pofut2, Pofut3, Pola1, Pold2, Pole4, Poli, Polk, Polr1g, Polr2h, Polr2m, Polr3d, Pomgnt2, Pop1, Pot1b, Pou2f1, Pou3f4, Pou4f1, Pou4f2, Pou4f3, Ppara (PMID 25560391)
- Pparg, Ppargc1a, Ppbp, Ppef2, Ppfibp1, Pphln1, Ppif, Ppip5k2, Ppm1b, Ppm1h, Ppp1r13b, Ppp1r14b, Ppp1r2, Ppp1r3a, Ppp1r7, Ppp1r9a, Ppp4r3a, Pprc1, Prag1, Pramel5, Pramel7, Prdm10, Prelp, Prf1, Prickle3, Prim2, Primpol, Prkag2, Prkar1b, Prkar2b, Prkci, Prl, Prl2b1, Prl3b1, Prl6a1, Prl7c1, Prl7d1, Prl8a2, Proc, Procr, Prok1, Prok2, Prorsd1, Prox1, Prpf38a, Prpf39, Prpf4, Prph2, Prr14l, Prr18, Prrg1, Prrg2, Prrg4, Prrx1, Prss21, Prss41, Psd, Psd3, Psma3, Psma8, Psmb11, Psmb3, Psmd11, Pstpip1, Pten, Ptger3, Ptgs1, Ptk2, Ptpa, Ptpdc1, Ptpn12, Ptpn14, Pura, Pus1, Pwwp3a, Pwwp3b, Pwwp4b, Pygl, Pygo2, Pyroxd1, Pyurf, Rab22a, Rab23, Rab27a, Rab27b, Rab2a, Rab33b, Rab3gap2, Rab3ip, Rab4b, Rab5a, Rab5c, Rab9, Rab9b, Rabac1, Rabgap1, Rabl2, Rad51ap1, Raet1a, Rai1, Rai14, Ralgapa1, Ralgds, Ramac, Ramp1, Ranbp2, Rap1gap, Rap2b, Rapgef4, Rapgef6, Rapsn, Rasef, Rasgef1c, Rasgrf1, Rasgrp2, Rasl10b, Rasl11a, Rassf9, Raver1, Rbks, Rbl1, Rbm12, Rbm28, Rbm45, Rbp7, Rbpms, Rcan1, Rce1, Rchy1, Rcor3, Rd3, Rdh11, Rdh14, Rdh16, Rdh5, Rdh7, Rdx, Recql5, Reep3, Reep6, Reg3b, Rel, Rell2, Rep15, Rfc1, Rfesd, Rffl, Rfx1, Rfx2, Rgs17 (PMID 25560391)
- Rhbdd1, Rhcg, Rheb, Rhebl1, Rhoa, Rhobtb3, Rhoh, Rhoj, Rhoq, Ric8b, Rims2, Ring1, Riok3, Ripk2, Ripk4, Rmdn1, Rnd1, Rnf133, Rnf138rt1, Rnf14, Rnf144b, Rnf149, Rnf17, Rnf19a, Rnf214, Rnf25, Rnf38, Rnf6, Rnft2, Robo2, Robo3, Rom1, Rpa1, Rpa3, Rpf2, Rpgr, Rpl10a, Rpl13, Rpl22l1, Rpl26, Rpl36al, Rpl37a, Rpl39, Rpl7a, Rpp30, Rprd1b, Rprm, Rps14, Rps15a, Rps2, Rps26, Rps6ka3, Rps6kc1, Rpsa, Rpusd4, Rrh, Rrp1, Rsph6a, Rspo2, Rspry1, Rsrc1, Rsrc2, Rtkn2, Rtn1, Rtn4rl1, Rtp1, Rttn, Runx2, Rwdd1, Rxfp1, Rxylt1, S100a11, S100g, Sag, Sall3, Samd3, Samd8, Samsn1, Samt3, Sap130, Sar1b, Sardh, Sass6, Sat1, Sbno2, Sbspon, Scand1, Scarf1, Scd3, Scgb2b2, Scgb2b24, Scn8a, Scrn1, Sdha, Sdhaf2, Sdr16c6, Sec22b, Sec24c, Sec61b, Selenok, Selp, Sema3a, Sema4b, Sema4d, Sema5b, Sema6d, Senp7, Sepsecs, Septin11, Septin2, Serf2, Serinc5, Serpina1d, Serpinb12, Serpinb1b, Serpinb2, Serpinb3d, Serpinb9, Serpine2, Serpinf1, Sertm1, Setd6, Setmar, Sf3b1, Sgcb, Sgcd, Sgk1, Sgk3, Sgms1, Sgms2, Sh2d6, Sh2d7, Sh3gl2, Sh3rf1, Sh3rf2, Shc4, Shf, Shoc2, Shroom3, Shroom4, Sim1, Sin3a, Sipa1l1, Ska3, Skap2, Ski, Skic2, Skint11, Slamf7, Slc10a1, Slc12a5 (PMID 25560391)
- Slc12a8, Slc12a9, Slc15a2, Slc17a1, Slc17a3, Slc17a8, Slc18a1, Slc19a3, Slc22a15, Slc22a28, Slc22a5, Slc22a8, Slc24a1, Slc25a10, Slc25a12, Slc25a26, Slc25a36, Slc25a47, Slc27a2, Slc30a4, Slc33a1, Slc35b1, Slc35b3, Slc35d1, Slc35f2, Slc35f4, Slc36a1, Slc44a5, Slc45a4, Slc47a1, Slc4a10, Slc4a11, Slc5a10, Slc5a12, Slc5a3, Slc5a5, Slc5a9, Slc6a20b, Slc7a11, Slc7a14, Slc7a8, Slc8a3, Slc8b1, Slc9a4, Slc9a8, Slc9b2, Slco3a1, Slfn1, Slfn3, Slfn5, Slitrk2, Slitrk3, Slmap, Smarca1, Smarcad1, Smarcc2, Smarcd2, Smarcd3, Smarce1, Smg1, Smg8, Smim14, Smim8, Smo, Smoc2, Smtn, Smu1, Snap23, Snapc1, Snapc2, Sncaip, Snd1, Snrnp70, Snrpd2, Snrpe, Sntg2, Sntn, Snx16, Snx25, Snx4, Socs4, Socs5, Sorbs1, Sox30, Sox6, Sox7, Sp5, Sp7, Sp9, Spa17, Spaca3, Spata31d1a, Spata31d1d, Spata6, Spata7, Spcs2, Sphk2, Spic, Spink7, Spns1, Spon1, Sppl2a, Sppl3, Sprr1a, Sprr2b, Sprr2i, Spry1, Spry4, Spsb1, Sptan1, Sptbn1, Sptlc2, Srp14, Srpx, Srsf2, Ssbp3, Ssr3, Ssr4, Sstr3, Ssu2, Ssxb1, Ssxb5, St18, St3gal2, St8sia5, St8sia6, Stac2, Stam2, Stard3, Stat3, Stc2, Stk17b, Stk40, Stmnd1, Stn1, Stox2, Stt3b, Stx19, Stx4a, Stx7, Stx8, Stxbp5l, Stxbp6, Styxl1, Styxl2, Sugct, Sugp2, Sulf1, Sult1c1, Supt20 (PMID 25560391)
- Supt3, Supt6, Supv3l1, Synj2bp, Syt9, Syvn1, Szt2, Taar4, Taar5, Taar9, Tacc2, Tafa1, Tal1, Tap2, Tarbp2, Tas1r2, Tas2r114, Tas2r120, Tas2r123, Tas2r130, Tas2r134, Tasp1, Tax1bp1, Tbc1d10a, Tbc1d12, Tbc1d15, Tbc1d20, Tbc1d21, Tbc1d23, Tbc1d4, Tbc1d9, Tbxa2r, Tceal6, Tceanc2, Tcf19, Tcl1b5, Tcta, Tctn3, Tdrd3, Tdrd6, Tdrp, Tead1, Tecrl, Tef, Tek, Tenm3, Tesk1, Tespa1, Tfpi2, Tfpt, Tfr2, Tfrc, Tgfbr2, Tgif1, Tgtp1, Thap2, Thap4, Thbs3, Thbs4, Them5, Thnsl2, Thoc1, Thoc5, Thumpd2, Timeless, Timm17a, Timm8a2, Timm8b, Timmdc1, Tiprl, Tirap, Tjp2, Tkfc, Tkt, Tle4, Tle5, Tlr6, Tlx3, Tm4sf1, Tm4sf20, Tm4sf4, Tmbim4, Tmc3, Tmc7, Tmed11, Tmed2, Tmed8, Tmeff2, Tmem128, Tmem132e, Tmem161b, Tmem163, Tmem167b, Tmem171, Tmem179b, Tmem19, Vma12, Tmem202, Tmem204, Tmem216, Tmem219, Tmem220, Tmem223, Tmem231, Tmem25, Cdc50b, Tmem38b, Tmem39b, Tmem41a, Tmem42, Tmem47, Tmem50a, Tmem54, Tmem63b, Tmem67, Tmem72, Tmigd1, Tmprss11e, Tmprss11f, Tmprss2, Tmtc1, Tmtc3, Tmx4, Tnfaip2, Tnfaip8, Tnfaip8l2, Tnfrsf11b, Tnfrsf19, Tnfsf18, Tnk1, Tnn, Tnnt2, Tnr, Tnrc6c, Tob1, Togaram2, Tom1l2, Tomm22, Tomm6, Top2b, Top3a, Topors, Toporsl, Tor1aip1, Tox4, Tpbpa, Tpgs2, Tpm2, Tprkb, Tpst2 (PMID 25560391)
- Tra2a, Traf3ip3, Traf7, Trank1, Trappc6b, Trappc9, Trarg1, Trhde, Tril, Trim10, Trim12a, Trim17, Trim21, Trim69, Triobp, Trit1, Trmt5, Trnau1ap, Trp63, Trpc3, Trpc4, Trpd52l3, Trpm1, Trpm7, Trpm8, Trpv5, Tsc22d3, Tsen15, Tsg101, Tsga8, Tshb, Tshr, Tslp, Tsnaxip1, Tspan31, Tspyl1, Tspyl4, Tst, Ttbk2, Ttc12, Ttc19, Ttc21a, Ttc28, Ttc9, Ttf2, Ttll10, Ttll5, Ttll9, Ttpal, Tuba1a, Tuba4a, Tubgcp5, Tulp4, Tvp23b, Twsg1, Txlna, Txlnb, Txndc15, Txndc16, Txndc2, Txndc5, Txnrd2, Tyms-ps, Tyrp1, Ube2b, Ube2c, Ube2d3, Ube2e1, Ube2i, Ube2j1, Ube2l6, Ube3a, Ublcp1, Ubxn8, Uchl4, Uchl5, Ucp3, Uevld, Ugcg, Ugt1a10, Ugt1a9, Ugt2a1, Ugt2b35, Umod, Umps, Unc5a, Unc5b, Ung, Upf3a, Upp1, Uqcrb, Urah, Uros, Usf2, Ush1g, Ushbp1, Usp11, Usp43, Usp8, Usp9x, Uspl1, Utp20, Utp25, Utp6, Uts2, Uxt, V1ra8, Vac14, Vapa, Vash1, Vav3, Vcam1, Vcan, Vcpip1, Vegfb, Veph1, Vil1, Vipas39, Vldlr, Vmn1r18, Vmn1r181, Vmn1r185, Vmn1r188, Vmn1r218, Vmn1r226, Vmn1r23, Vmn1r230, Vmn1r233, Vmn1r234, Vmn1r25, Vmn1r27, Vmn1r29, Vmn1r30, Vmn1r35, Vmn1r40, Vmn1r47, Vmn1r53, Vmn1r74, Vmn1r83, Vmn1r89, Vnn3, Vps26b, Vps28, Vps37d, Vps50, Vps72, Vps8, Vps9d1, Vrk3, Vsig4 (PMID 25560391)
- Vstm2b, Vstm2l, Vstm4, Vsx2, Vti1a, Vwa5b2, Vwa7, Vwce, Wapl, Wbp1, Wdfy1, Wdr20rt, Wdr24, Wdr3, Wdr36, Wdr45, Wdr47, Wdr48, Wdr54, Wdr55, Wdr89, Wfdc3, Wfikkn2, Whamm, Wiz, Wls, Wnk1, Wnt10b, Wnt3, Wtap, Wwox, Xcl1, Xkr4, Xkr5, Xkr8, Xpnpep3, Xrn1, Yaf2, Yars2, Yipf3, Yipf5, Ypel1, Yrdc, Ywhab, Zbtb16, Zbtb26, Zbtb41, Zbtb44, Zbtb6, Zc3h13, Zc3h14, Zc3h15, Zc3h6, Zc3hav1, Zcchc3, Zcchc7, Zdhhc1, Zdhhc11, Zdhhc14, Zdhhc17, Zdhhc2, Zdhhc23, Zdhhc3, Zdhhc9, Zfand1, Zfand4, Zfand5, Zfhx2, Zfp1, Zfp106, Zfp112, Zfp185, Zfp189, Zfp2, Zfp207, Zfp239, Zfp263, Zfp280b, Zfp280c, Zfp292, Zfp300, Zfp322a, Zfp341, Zfp354b, Zfp369, Zfp36l3, Zfp395, Zfp41, Zfp410, Zfp42, Zfp423, Zfp445, Zfp451, Zfp511, Zfp521, Zfp597, Zfp598, Zfp599, Zfp607a, Zfp639, Zfp654, Zfp760, Zfp770, Zfp819, Zfp869, Zfp870, Zfp871, Zfp94, Zfp958, Zfr, Zfyve27, Zhx1, Zhx2, Zkscan14, Zkscan3, Zkscan7, Zkscan8, Zmynd19, Zranb1, Zranb3, Zscan21, Zscan29, Zswim2, Zswim7, Zw10, Zwilch (PMID 25560391)
- Cntd1, Glp1r, Htr6, Ikbkb, Irs2, Krt13, Krtap24-1, Mfap4, Mgst2, Pcdhb22, Pcsk4, Sik1, Slc10a6, Ugdh (PMID 28495853)

Vehicle Emissions affects the methylation of gene:
- A1bg, A1cf, Aamp, Abca13, ABP1, Acad11, Ache, Acnat2, Acot4, Acsl6, Acss3, Actr3, Actr6, Acvr1, Acvr1c, Acvr2a, Mapda, Adam25, Adam29, Adarb2, Adck5, Adcy10, Adcy3, Adcy5, Adgra1, Adipor1, Adm2, Ado, Adprm, Adtrp, Aftph, Agmo, Ak4, Akap10, Akap4, Akap8l, Aldh9a1, Alkbh8, Alx1, Alyref2, Amd1, Amigo3, Ammecr1, Amz2, Anapc13, Ang2, Ank1, Ank3, Ankar, Ankrd11, Ankrd13a, Ankrd24, Ankrd49, Ankrd61, Ano4, Anxa5, Aoah, Aoc3, Ap1s2, Ap3m1, Ap5s1, Apba2, Apobec2, Apoo, Arf2, Arhgap17, Arhgap21, Arhgap22, Arhgap24, Arhgap29, Arhgap32, Arhgdia, Arhgef10, Arhgef18, Arl14ep, Arl6, Arl9, Arrdc2, Art4, Asah2, Asap1, Asb11, Asb5, Ascc3, Asic2, Astn2, Asz1, Atf6b, Atg10, Atg101, Atg9b, Atl1, Atoh1, Atoh7, Atpsckmt, Atxn7l1, Avpr1a, AY702103, B3galt1, B3galt2, B3galt5, B3gat3, B3gnt2, B3gnt3, Qtgal, B9d1, Bag1, Baiap2l1, Bbx, Bcar1, Bcl2, Bcl2a1b, Bcl6, Bcl7a, Bdkrb2, Bdnf, Bfsp2, Bhlhb9, Bhlhe22, Bhlhe41, Bid, Blk, Bloc1s3, Bltp3b, Blzf1, Bmpr1a, Bmpr1b, Bola3, Bpifa5, Brinp1, Brinp3, Bsdc1, Btbd1, Btf3l4, Btg1, Btn1a1, Bub1, C1galt1c1, C1qbp, C1qtnf4, C1qtnf6, C2cd2, Caap1, Cab39l, Cabs1, Calcrl, Camk1g, Camk4, Cap2, Caps2 (PMID 25560391)
- Capza2, Ca6, Ca9, Carmil1, Casc3, Casp8ap2, Cast, Castor1, Cavin3, Cbx5, Ccdc126, Ccdc171, Ccdc86, Ccdc91, Ccl7, Ccnc, Ccnl2, Ccr5, Ccser1, Ccser2, Cct4, Scart1, Cd177, Cd226, Cd300lb, Cd302, Cd36, Cd5l, Cd9, Cdc14b, Cdc42ep3, Cdc45, Cdc6, Cdca8, Cdh12, Cdh17, Cdhr1, Cdk14, Cdk2ap1, Cdkl3, Cdkn1a, Cdon, Cdpf1, Cebpz, Celf1, Cep120, Cep128, Cep20, Cep250, Cep290, Cep41, Cep57, Cep85, Cep97, Cerk, Ces1f, Ces2c, Cetn1, Cetn4, Cfap36, Cfp, Cggbp1, Cgrrf1, Chd8, Chic1, Chl1, Chm, Chmp1b, Chmp2b, Chordc1, Chpf, Chrna1, Chrna3, Chst4, Chuk, Cilk1, Cisd2, Cited2, Ckmt2, Clasp2, Clcn7, Cldn8, Clec14a, Clec2e, Clgn, Clk4, Cln3, Clpp, Cltrn, Cmpk2, Cnga2, Cnga4, Cnksr3, Cnot1, Cnot7, Cnpy4, Cntln, Cntn6, Cntnap2, Coa8, Cobl, Cog1, Cog2, Col19a1, Col7a1, Commd5, Commd8, Comt, Cops3, Cops5, Coq10b, Coq3, Coro2b, Cox20, Cox5b, Cox6c, Cox7b2, Cox7c, Cp, Cpd, Homer2, Cpne8, Crat, Creb1, Crh, Crisp1, Crk, Crygs, Cryl1, Csde1, Csgalnact1, Csn1s1, Csnk2a2ip, Csrp3, Cst3, Csta1, Ctbp2, Ctdp1, Ctnna1, Ctnna2, Ctnna3, Cts6, Cul1, Cul7, Cwc22, Cxcl12, Cxcl15, Cycs, Cyp2g1, Cyp2j13, Cyp4f16 (PMID 25560391)
- Cyp51, Cyp7a1, Cyp7b1, Cyrib, Dalrd3, Dap3, Dbpht2, Dcaf12l2, Dcaf8l, Dclk1, Dclk3, Ddx3y, Ddx42, Ddx46, Ddx5, Ddx55, Decr1, Dedd, Defa20, Defb37, Defb50, Defb8, Depdc1a, Desi1, Dhrs1, Dhrs2, Dhx8, Dis3l2, Dkc1, Dlst, Dlx1, Dlx4, Dmap1, Dmd, Dnaaf2, Dnaaf4, Dnajb4, Dnajc9, Dnali1, Dnm2, Dock3, Dolpp1, Donson, Dpf3, Dpp10, Dpp6, Dram2, Dsel, Dsg1c, Dst, Dusp11, Dusp23, Dync1i2, Dync1li2, Ebag9, Ebf3, Eci3, Edc4, Ednrb, Eef1akmt1, Eef1d, Efemp1, Egln3, Eid1, Eid2, Eif1ax, Eif3a, Eif4a1, Eif4e, Elk1, Kcnh8, Elmod1, Elmod2, Elovl5, Elp1, En2, Enah, Engase, Enox2, Enpp2, Entrep2, Eogt, Epb41l2, Epb41l3, Epha6, Ephb1, Epyc, Erbin, Ercc5, Ercc6l2, Ergic2, Erh, Erich1, Erich5, Ermard, Esco1, Esrrb, Etv3, Exoc5, Exosc8, Eya1, Ezr, F11, F3, Fa2h, Faf1, Fam110a, Fam117a, Fam120b, Fam13b, Fam161b, Fam171b, Fam174a, Fam193a, Fam229b, Fam24a, Fam3a, Fam43a, Fam76b, Sack1c, Fanca, Fancc, Faxc, Fbl, Fbxl9, Fbxo22, Fbxo30, Fbxo34, Fbxo36, Fbxo46, Fbxo8, Fcer1a, Fcgr4, Fdx1, Fen1, Fev, Fezf1, Fgd1, Fgf1, Fgf14, Fhod3, Flrt2, Flrt3, Fmn1, Fndc3a, Folr1, Foxb1, Foxd3, Foxn2, Foxn3, Foxp2 (PMID 25560391)
- Foxp3, Fpr-rs6, Frem1, Frmd4b, Fshr, Fsip1, Fut4, Fut8, Fxr1, Fzd1, Gab3, Gabarapl1, Gabpb1, Gabra3, Gabrq, Galnt11, Galnt14, Galnt5, Galnt9, Gap43, Garin2, Gas7, Gca, Gcnt2, Gdf6, Gen1, Ggnbp2, Ghrh, Gid8, Gigyf2, Gja5, Gjb2, Gkn2, Glcci1, Glrb, Glt8d2, Gltpd2, Gnaq, Gnat2, Gng10, Golm1, Golph3l, Gpbp1l1, Gpcpd1, Gper1, Gpm6b, Gpr12, Gpr141, Gpr150, Gpr151, Gpr155, Gpr33, Gpr39, Gpr50, Gpr61, Gpr84, Gpx2, Gpx8, Gramd1b, Grb10, Grid2ip, Grm1, Grm2, Grsf1, Gsta3, Gsto1, Gtf3c2, Gucy1b1, Guf1, Gykl1, Gys2, H1f3, H2az1, H2bc15, H2bc9, H3c1, H3f3a, Hacd2, Hagh, Has2, Havcr1, Hbb-y, Hck, Hcn1, Heg1, Hells, Helq, Helz, Heph, Herc2, Hey2, Hgd, Hgf, Hhat, Hif1a, Hif3a, Hlx, Hmgb3, Hnf1b, Hnrnpa1, Hnrnpf, Hnrnph2, Hnrnpu, Hook2, Hoxa10, Hoxd9, Hp1bp3, Hrnr, Hs6st1, Hs6st2, Hsd3b6, Hsp90aa1, Hsp90b1, Hspa4, Hspe1, Htatsf1, Htr4, Huwe1, Hyi, Iapp, Ica1, Idh1, Ifi202b, Ifih1, Ifit2, Ifitm1, Ifitm5, Ifna1, Ifna11, Ifna12, Ifna13, Ift140, Ift52, Ift70b, Igdcc3, Igfbp5, Igsf11, Ikzf1, Ikzf2, Il1rn, Il22ra1, Il22ra2, Il31ra, Il36b, Il4, Il4ra, Il6st, Immp1l, Insc, Ints11 (PMID 25560391)
- Ip6k3, Ipo4, Iqcb1, Irs4, Isg20, Isl2, Itgb1bp2, Itgb3, Itgb5, Itgbl1, Itih4, Itm2b, Itsn1, Jag2, Jakmip3, Jazf1, Jchain, Jmjd1c, Jph1, Kansl2, Kat14, Katna1, Kbtbd7, Kcnj10, Kcnj11, Kcnj15, Kcnj3, Kctd8, Kdm2a, Kdm2b, Kdm4c, Kdm5b, Kif1b, Kif1c, Kifbp, Kirrel2, Klhdc2, Klhdc7a, Klhl1, Klhl22, Klhl30, Klra19, Klre1, Klri1, Klri2, Kpna1, Kpnb1, Krr1, Krt13, Krt20, Krt23, Krt25, Krt33a, Krt34, Krt84, Krtap12-1, Krtap1-4, L3mbtl1, L3mbtl3, Laptm4a, Larp1b, Larp4, Larp4b, Las1l, Lca5, Lce1c, Lce1d, Lcmt1, Lcn4, Ldaf1, Ldhal6b, Lect2, Lepr, Lgr5, Lima1, Limk2, Lin28a, Lipt1, Llph, Lmbrd1, Lmo4, Lnx2, Lox, Lpar3, Lpin2, Lpp, Lrp10, Lrp1b, Lrpprc, Lrrc10, Lrrc26, Lrrc27, Lrrc40, Lrrc49, Lrrc4c, Lrrc58, Lrrc61, Lrrc8b, Lrrk1, Lrrtm2, Lsg1, Lsm14b, Lta4h, Luc7l3, Luzp2, Lypd6, Lyzl4, Lzts3, M6pr, Mab21l1, Mageb3, Magohb, Mall, Maml1, Maob, Map2k6, Map3k20, Map3k6, Mapk10, Mapk7, Mapkap1, Marchf7, Mark3, Marveld3, Masp1, Matr3, Mblac2, Mbnl3, Mbtd1, Mcm4, Mcm9, Mcur1, Mdga2, Med20, Med21, Med23, Med9, Meig1, Mep1b, Mesp2, Metap1d, Metrn, Metrnl, Mettl24, Slc61a1, Mib1, Mid1, Mis12, Mis18bp1, Mlec (PMID 25560391)
- Mmgt1, Mnx1, Mog, Mos, Mov10l1, Mpc1, Mphosph8, Mphosph9, Mpp4, Mptx1, Mpzl3, Mras, Mrgprb5, Mrgprx1, Mrpl1, Mrpl23, Mrpl32, Mrpl48, Mrrf, Msh4, Mss51, Msx1, Msx2, Mt1, Mta2, Mtch2, Mtcp1, Mterf2, Mtmr2, Mtmr4, Mtmr7, Mtss1, Mtx2, Muc15, Mus81, Mxd4, Myb, Myef2, Myh11, Myh2, Myh4, Myl1, Myl12a, Mylpf, Mynn, Myo10, Naa15, Naa16, Naa30, Naa35, Naa50, Nabp1, Nacc1, Naglu, Nanog, Nanp, Nat2, Nat8f1, Nbas, Ncald, Ncdn, Ncf2, Nck1, Nckap1l, Ncoa1, Ncoa7, Ncstn, Ndst4, Ndufaf1, Ndufaf5, Nefl, Negr1, Neil3, Neo1, Nepn, Neu2, Neurod1, Nfam1, Nfatc1, Nfib, Nfkbia, Nfxl1, Ngf, Nherf1, Nhlrc3, Nicn1, Nipbl, Nkain4, Nkap, Nkx2-4, Nlrp4c, Nms, Nol8, Nox4, Npffr2, Npy1r, Nr4a2, Nrdc, Nrg3, Nrp1, Nrxn1, Nsun6, Nt5c1b, Nt5dc2, Nts, Nudt12, Nudt2, Nuf2, Nup107, Nup210, Nxf1, Nxn, Nxpe2, Nxph4, Nyx, Obscn, Ociad1, Ocrl, Odad3, Ofcc1, Ogt, Ola1, Olfml1, Olig3, Omd, Oog3, Oprm1, Or10ag53, Or10ag57, Or10ag60, Or10ak12, Or10d1c, Or10d3, Or10d4, Or10g1b, Or10g9, Or10j2, Or10j3b, Or10q1, Or10q1b, Or10w1, Or11a4, Or11h4, Or11i1, Or12d14-ps1, Or12e8, Or13ae2, Or13c3, Or13e8, Or13f5 (PMID 25560391)
- Or13g1, Or13n4, Or13p8, Or14a259, Or14c45, Or14j1, Or14j7, Or14j9, Or1a1, Or1aa2, Or1ad6, Or1b1, Or1e1, Or1e30, Or1j15, Or1n1, Or1o1, Or1o4, Or1p1, Or2ab1, Or2ag12, Or2ag16, Or2aj6, Or2ak5, Or2b4, Or2c1, Or2f2, Or2g7, Or2h1, Or2l13b, Or2n1c, Or2q1, Or2t44, Or2y1, Or2y1c, Or2y3, Or3a1d, Or4a39, Or4a68, Or4a70, Or4a72, Or4a73, Or4a77, Or4a81, Or4b12, Or4b1d, Or4c102, Or4c104, Or4c10b, Or4c114, Or4c11b, Or4c11c, Or4c3, Or4c31, Or4c35, Or4d11, Or4f15, Or4f53, Or4f57, Or4f7, Or4g16, Or4g17, Or4k2, Or4k37, Or4k38, Or4k5, Or4k51, Or4p18, Or4p23, Or4q3, Or51a39, Or51a42, Or51ac3, Or51af1, Or51ah3, Or51f1e, Or51g1, Or51h1, Or51i1, Or51l14, Or51q1, Or51s1, Or52a20, Or52a24, Or52ab4, Or52ae9, Or52d1, Or52e18, Or52n2b, Or52r1b, Or52s1b, Or52z12, Or52z14, Or56a3, Or56a5, Or5ac16, Or5an1, Or5aq1b, Or5aq7, Or5ar1, Or5b106, Or5b113, Or5b12, Or5b12b, Or5b24, Or5b99, Or5bh3, Or5c1, Or5d36, Or5d40, Or5d46, Or5d47, Or5g26, Or5g9, Or5k16, Or5k17, Or5k3, Or5m11, Or5m11b, Or5m8, Or5p66, Or5p70, Or5t16, Or5t17, Or5t5, Or5t9, Or5w11, Or6c1, Or6c207, Or6c215, Or6c66b, Or6c68, Or6c69, Or6c76b, Or6f1, Or6k6, Or7a36, Or7a39, Or7g18, Or7g22, Or7g28, Or7g30, Or8a1, Or8b12i, Or8b3b, Or8b47, Or8b56, Or8b8, Or8g21, Or8g23 (PMID 25560391)
- Or8g26, Or8g55, Or8k23, Or8k3b, Or8k41, Or8k53, Or9g4b, Or9i14, Or9i1b, Or9s23, Orai3, Orc5, Orc6, Osbp2, Osbpl1a, Osbpl3, Osgin2, Osmr, Otop2, Otud7b, Oxct1, P2ry1, P2ry10, P2ry12, Pabpc2, Pabpc5, Pacs1, Pals2, Pam16, Pan3, Pank3, Pank4, Panx3, Paox, Pappa, Pard3, Parvb, Patl1, Pax4, Pax9, Paxbp1, Pbx3, Pcbd2, Pcbp2, Pcdh20, Pcdha4, Pcdhac2, Pcdhb1, Pcdhb10, Pcdhb18, Pcdhb22, Pcdhgc4, Pclo, Pcnt, Pdcd10, Pdcd4, Pde1c, Pde3a, Pde6c, Pde7b, Pdia6, Pdik1l, Pebp1, Pelp1, Pex16, Pex2, Pex3, Pex5l, Pfn3, Pfpl, Pgk1, Pgr15l, Phactr1, Phf10, Phf20l1, Phf5a, Phip, Phkg1, Pigf, Pigs, Pik3cd, Pik3r4, Pip4p2, Pitpnc1, Piwil4, Pja2, Pkd2l2, Pkdcc, Pla2g4b, Plac1, Plag1, Plekhm1, Pln, Plp2, Plscr1, Pnkd, Poglut2, Polr3b, Pomc, Pomp, Pon1, Por, Pot1a, Ppa2, Ppip5k1, Ppm1a, Ppp1r15b, Ppp1r1c, Ppp3r1, Ppp4r3b, Ppp4r4, Ppwd1, Prc1, Prdm9, Prdx6, Prg4, Prh1, Prkab2, Prkce, Prkg2, Prl2a1, Prl2c1, Prl3d2, Prl8a1, Prlr, Prol1, Proser3, Prpf4b, Prss12, Prss37, Pskh1, Psmb1, Psors1c2, Pstk, Ptbp3, Ptdss1, Ptf1a, Ptges2, Ptgfr, Ptk6, Ptp4a3, Ptpn13, Ptpra, Ptprk, Ptpro, Ptprr, Pts, Pttg1, Pum2, Pygo1 (PMID 25560391)
- Pyy, Qars1, Qki, R3hcc1l, Rab11fip2, Rab11fip4, Rab15, Rab1a, Rab25, Rab2b, Rab39a, Rab8b, Rabgap1l, Rad50, Rag1, Ralgapa2, Ralgps2, Ralyl, Ran, Ranbp6, Rasa2, Rasgrp3, Rasgrp4, Rassf6, Rax, Rb1cc1, Rbbp5, Rbbp6, Rbbp9, Rbfox1, Rbm15, Rbm43, Rbms1, Rbms2, Rbmxl2, Rbx1, Rcan2, Rcbtb1, Rcbtb2, Reep2, Reg2, Reg4, Reln, Retnlb, Rfx4, Rfx5, Rgmb, Rgs13, Rgs18, Rgs19, Rgs5, Rhbdl3, Rhot1, Rhox3f, Rictor, Rin2, Rin3, Ripk1, Rnf150, Rnf152, Rnf168, Rnf180, Rnf185, Rnf4, Rnf43, Rock2, Rorb, Rp1, Rp1l1, Rpe, Rpl14, Rpl15, Rpl17, Rpl18a, Rpl21, Rpl28, Rpl32, Rpl36, Rpl6, Rps13, Rps25, Rps27a, Rps6, Rps6ka6, Rptn, Rpusd2, Rtl1, Rtl3, Rtn4ip1, Runx1, Runx1t1, S1pr1, Samd10, Samd5, Sarm1, Saxo2, Scg2, Schip1, Scml2, Scn1a, Scube3, Sds, Sec13, Sell, Semg1, Senp1, Septin8, Serbp1, Serinc1, Serinc4, Serpina10, Serpina4-ps1, Serpinb3c, Serpinb6c, Serpinb6d, Serpinc1, Serpini2, Setd1a, Setd5, Setx, Sf3a1, Sf3b6, Sfmbt1, Sfmbt2, Sfrp1, Sfrp4, Sft2d1, Sftpd, Sfxn3, Sgo1, Sh2d4a, Sh3bgrl2, Sh3bp1, Sh3d19, Shcbp1, Sik2, Sike1, Siva1, Six1, Skap1, Skp1, Slc14a2, Slc18a2, Slc1a1, Slc1a7, Slc22a22, Slc25a13, Slc25a15, Slc25a19, Slc25a25 (PMID 25560391)
